EC 6.2.1.12: 4-coumarate-CoA ligase (BRENDA) (part 3 of 7)
Reaction: ATP + 4-coumarate + CoA = AMP + diphosphate + 4-coumaroyl-CoA

Substrates and products (continued):
- ATP + sinapinate + CoA -> AMP + diphosphate + sinapoyl-CoA; Nicotiana tabacum [Li 2015b]
- ATP + sinapoate + CoA -> AMP + diphosphate + sinapoyl-CoA; Pisum sativum, Populus x canadensis, Robinia pseudoacacia, Phyllostachys bambusoides [Wallis 1977, Kutsuki 1982]
- ATP + sinapoate + CoA -> AMP + diphosphate + sinapoyl-CoA (48% of the activity relative to ferulate); Erythrina crista-galli [Kutsuki 1982]
- ATP + sinapoate + CoA -> AMP + diphosphate + sinapoyl-CoA (isoenzyme 1 is active with sinapoate, isoenzyme 2 not); Glycine max [Knobloch 1975]
- ATP + sinapoate + CoA -> AMP + diphosphate + sinapoyl-CoA (isoenzyme I is active, no activity with isoenzyme II and III); Populus x canadensis [Grand 1983]
- ATP + sinapoate + CoA -> AMP + diphosphate + sinapoyl-CoA (no activity); Populus sp., Cephalocereus senilis, Petroselinum crispum, Picea abies, Triticum aestivum [Meng 1997, Liu 1995, Knobloch 1977, Lhderitz 1982, Maule 1983]
- ATP + sinapoylmalate + CoA -> AMP + diphosphate + sinapoylmaloyl-CoA (substrate for isoform 4CL1); Arabidopsis thaliana [Li 2015a]
- ATP + sinapoylmalate + CoA -> AMP + diphosphate + sinapoylmaloyl-CoA (substrate for isoform 4CL3); Arabidopsis thaliana [Li 2015a]
- ATP + tetradecanoate + CoA -> AMP + diphosphate + tetradecanoyl-CoA; Arabidopsis thaliana [Kienow 2008]
- CTP + ferulate + CoA -> CMP + diphosphate + feruloyl-CoA (7.7% of the activity relative to ATP); Forsythia suspensa [Gross 1974]
- GTP + ferulate + CoA -> GMP + diphosphate + feruloyl-CoA (5.7% of the activity relative to ATP); Forsythia suspensa [Gross 1974]
- ITP + ferulate + CoA -> IMP + diphosphate + feruloyl-CoA (20.2% of the activity relative to ATP); Forsythia suspensa [Gross 1974]
- MgATP2- -> diadenosine 5',5'',P1,P4-tetraphosphate + ? (no additional substrate, CoA omitted from the incubation mixture); Arabidopsis thaliana [Pietrowska-Borek 2003]
- UTP + ferulate + CoA -> UMP + diphosphate + feruloyl-CoA (12.5% of the activity relative to GTP); Forsythia suspensa [Gross 1974]

Cofactors:
- ATP; Oryza sativa, Vitis vinifera, Saccharomyces cerevisiae, Nicotiana tabacum, Cocos nucifera, Larix gmelinii, Larix kaempferi, Larix sukaczewii, Larix sibirica, Larix cajanderi, Larix kamtschatica, Arabidopsis thaliana, Lithospermum erythrorhizon, Physcomitrium patens, Gossypium hirsutum, Ruta graveolens, Pinus radiata, Rhaphiolepis bibas, Pueraria montana var. lobata, Lonicera japonica, Sorbus aucuparia, Ocimum tenuiflorum, Ocimum basilicum, Solanum lycopersicum, Hibiscus cannabinus, Angelica sinensis, Peucedanum praeruptorum, Populus tremula, Scutellaria baicalensis, Plagiochasma appendiculatum, Pinus taeda, Populus tomentosa, Petroselinum crispum, Oryza sativa Japonica Group [Lee 2007, Chen 2006, Chemler 2007, Yun 2006, Yun 2007, Chakraborty 2008, Khatab 2008, Kienow 2008, Katsuyama 2008, Silber 2008, Zhang 2008, Endler 2008, Wagner 2009, Shan 2008, Sun 2013, Li 2014, Yuan 2014, Gaid 2011, Rastogi 2013, Alberstein 2012, Chowdhury 2013, Gui 2011, Wen 2015, Liu 2017, Kovalitskaya 2016]
- ATP; further papers [Guo 2017, Kim 2014, Gao 2015, Chen 2014, Rao 2015, Li 2015a, Li 2015b, Zang 2019]

Metals and ions:
- no effect with Ca2+; Arabidopsis thaliana [Pietrowska-Borek 2003]
- strict dependence of Sa4CLs on a divalent cation, no activity with Cu2+; Sorbus aucuparia [Gaid 2011]
- Ca2+ (33% of the activation compared to Mg2+); Petroselinum crispum [Knobloch 1977]
- Ca2+ (can substitute Mg2+); Sorbus aucuparia [Gaid 2011]
- Co2+ (97% of the activation relative to Mg2+); Erythrina crista-galli [Kutsuki 1982]
- Co2+ (can partially substitute for Mg2+); Arabidopsis thaliana [Pietrowska-Borek 2003]
- Co2+ (divalent cation required, Mg2+, Mn2+ and Co2+ are equally effective); Glycine max [Knobloch 1975]
- K+ (strictly K+-dependent. Half-maximal activity is obtained at 6 mM K+); Acetobacterium woodii [Hess 2011]
- Mg2+; Forsythia suspensa, Forsythia sp., Oryza sativa, Vitis vinifera, Saccharomyces cerevisiae, Nicotiana tabacum [Gross 1974, Gross 1973, Lee 2007, Chen 2006, Chemler 2007, Yun 2006, Yun 2007]
- Mg2+ (2.5 mM used in assay conditions); Oryza sativa Japonica Group, Petroselinum crispum, Plagiochasma appendiculatum [Zang 2019]
- Mg2+ (divalent cation required, Mg2+, Mn2+ and Co2+ are equally effective); Glycine max [Knobloch 1975]
- Mg2+ (optimal concentration 10 mM); Salix babylonica [Feutry 1984b]
- Mg2+ (required); Erythrina crista-galli, Salix babylonica, Arabidopsis thaliana, Lonicera japonica, Sorbus aucuparia, Ocimum tenuiflorum, Ocimum basilicum, Solanum lycopersicum, Oryza sativa, Nicotiana tabacum [Kutsuki 1982, Feutry 1984b, Pietrowska-Borek 2003, Yuan 2014, Gaid 2011, Rastogi 2013, Alberstein 2012, Gui 2011, Li 2015b]
- Mg2+ (required in a molar ratio of 1:1 with ATP); Glycine max, Petroselinum crispum [Lindl 1973, Knobloch 1977]
- Mn2+ (85% of the activation relative to Mg2+); Erythrina crista-galli [Kutsuki 1982]
- Mn2+ (97% of the activation compared to Mg2+); Petroselinum crispum [Knobloch 1977]
- Mn2+ (can partially substitute for Mg2+); Arabidopsis thaliana [Pietrowska-Borek 2003]
- Mn2+ (can substitute Mg2+); Sorbus aucuparia [Gaid 2011]
- Mn2+ (divalent cation required, Mg2+, Mn2+ and Co2+ are equally effective); Glycine max [Knobloch 1975]
- Ni2+ (81% of the activation relative to Mg2+); Erythrina crista-galli [Kutsuki 1982]
- Ni2+ (can partially substitute for Mg2+); Arabidopsis thaliana [Pietrowska-Borek 2003]
- Zn2+ (can partially substitute for Mg2+, very low activity); Arabidopsis thaliana [Pietrowska-Borek 2003]

Activators (+):
- developmental and wound-induced regulation, stress-regulated expression; Arabidopsis thaliana [Soltani 2006b]
- S-methyl 1,2,3-benzothiadiazole-7-carbothioate (treatment of fruits); Fragaria x ananassa [Cao 2010]

Inhibitors (-):
- 95% suppression of 4CL can lead to an about 50% reduction in lignin content and affects lignin composition; Pinus radiata [Wagner 2009]
- development and optimization of a high-throughput miniaturized screening system of plant growth inhibitors targeting 4CL in the phenylpropanoid pathway, in vitro inhibitor screening using 28 existing herbicides, overview, no inhibition by pendimethalin, trifluralin, alloxydim-sodium, bispyribac-sodium, dimethenamid, metolachlor, pyrazolate, bensulfuron-methyl, and imazosulfuron; Nicotiana tabacum [Yun 2006]
- in vitro inhibitor screening using existing herbicides, screening assay optimization, overview; Nicotiana tabacum [Yun 2007]
- the sinapate-converting activity is not inhibited by other cinnamate derivatives, such as p-coumarate, caffeate or ferulate; Robinia pseudoacacia [Hamada 2004]
- 3,4-methylenedioxycinnamic acid (potent inhibitor); Cocos nucifera [Chakraborty 2008]
- 4-chloromercuribenzoate; Petroselinum crispum [Knobloch 1977]
- 4-coumarate; Petroselinum crispum [Knobloch 1977]
- 4-coumarate (above 0.1 mM); Glycine max [Knobloch 1975]
- 4-coumarate (inhibition above 0.6 mM); Salix babylonica [Feutry 1984b]
- 4-coumarate (strong competitive inhibitor for the other substrates); Populus tremuloides [Harding 2002]
- alachlor (slight inhibition); Nicotiana tabacum [Yun 2006]
- bentazone (slight inhibition); Nicotiana tabacum [Yun 2006]
- butachlor; Nicotiana tabacum [Yun 2006]
- caffeate (inhibition above 0.2 mM); Salix babylonica [Feutry 1984b]
- caffeate (strong competitive inhibitor for the other substrates); Populus tremuloides [Harding 2002]
- chlornitrofen; Nicotiana tabacum [Yun 2006]
- CoA; Petroselinum crispum [Knobloch 1977]
- CoA (substrate inhibition); Forsythia suspensa [Gross 1974]
- CoASH (above 0.1 mM); Glycine max [Knobloch 1975]
- coniferin; Pinus taeda [Voo 1995]
- dimepiperate; Nicotiana tabacum [Yun 2006]
- fenoxaprop-ethyl; Nicotiana tabacum [Yun 2006]
- ferulate (inhibition above 0.4 mM); Salix babylonica [Feutry 1984b]
- ferulate (strong competitive inhibitor for the other substrates); Populus tremuloides [Harding 2002]
- ferulate (strong substrate inhibition above 0.2 mM); Forsythia suspensa [Gross 1974]
- Heat-labile high-molecular-weight factor from tobacco stem extract; Nicotiana tabacum [Lee 1996]
- iodoacetamide; Petroselinum crispum [Knobloch 1977]
- Ionic strength (activity of isoenzyme 1 decreases steadily with increasing ionic strength at least in the range from 0.1 to 0.8 M Tris-HCl, highest rate of isoenzyme 2 activity is obtained at concentrations of about 0.3 M Tris-HCl); Glycine max [Knobloch 1975]
- linuron (slight inhibition); Nicotiana tabacum [Yun 2006]
- mefenacet (slight inhibition); Nicotiana tabacum [Yun 2006]
- molinate (slight inhibition); Nicotiana tabacum [Yun 2006]
- naringenin; Pinus taeda [Voo 1995]
- naringenin (the wild-type enzyme is strongly allosterically inhibited by naringenin, a downstream product of the pathway. The feedback inhibition is probably exerted through a unique allosteric domain, docking-based model and in silico modeling for the interaction of naringenin with the wild-type enzyme. Mutations Q274H and F269L, but not V186G, lead to loss of feedback inhibition by naringenin); Solanum lycopersicum [Alberstein 2012]
- NEM; Petroselinum crispum [Knobloch 1977]
- nitrofen (slight inhibition); Nicotiana tabacum [Yun 2006]
- Pentachlorophenol (slight inhibition); Nicotiana tabacum [Yun 2006]
- pretilachlor (slight inhibition); Nicotiana tabacum [Yun 2006]
- propanil (72% inhibition at 0.1 mM); Nicotiana tabacum [Yun 2006]
- propanil (a herbicide, 71.8% inhibition at 0.1 mM, uncompetitive inhibition towards 4-coumaric acid); Nicotiana tabacum [Yun 2007]
- pyrazosulfuron-ethyl (slight inhibition); Nicotiana tabacum [Yun 2006]
- simazine (slight inhibition); Nicotiana tabacum [Yun 2006]
- simetryn (slight inhibition); Nicotiana tabacum [Yun 2006]
- swep (98% inhibition at 0.1 mM); Nicotiana tabacum [Yun 2006]
- swep (a herbicide, 97.1% inhibition at 0.1 mM, uncompetitive inhibition towards 4-coumaric acid); Nicotiana tabacum [Yun 2007]
- thenylchlor; Nicotiana tabacum [Yun 2006]
- thiobencarb (slight inhibition); Nicotiana tabacum [Yun 2006]
- Zn2+; Erythrina crista-galli [Kutsuki 1982]

Ki:
- 0.004 mM for caffeate (4CL1 with 4-coumarate as substrate, pH 7.5, 30°C); Populus tremuloides [Harding 2002]
- 0.012 mM for caffeate (4CL2 with 4-coumarate as substrate, pH 7.5, 30°C); Populus tremuloides [Harding 2002]
- 0.1 mM for ferulate (4CL1 with 4-coumarate as substrate, pH 7.5, 30°C); Populus tremuloides [Harding 2002]
- 0.3 mM for ferulate (4CL2 with 4-coumarate as substrate, pH 7.5, 30°C); Populus tremuloides [Harding 2002]

IC50:
- 0.006 mM for swep; Nicotiana tabacum [Yun 2007]
- 0.0396 mM for propanil; Nicotiana tabacum [Yun 2007]

KM:
- Km values for all mutant enzymes given; Arabidopsis thaliana [Stuible 2001]
- catalytic reaction scheme and kinetics, overview; Solanum lycopersicum [Alberstein 2012]
- kinetics in presence of inhibitors; Nicotiana tabacum [Yun 2007]
- steady-state MichaelisMenten kinetics; Sorbus aucuparia [Gaid 2011]
- 0.0009 mM for 4-coumarate (mutant enzyme K443A, at pH 7.5 and 25°C); Nicotiana tabacum [Li 2015b]
- 0.0009 mM for caffeate (pH 7.5, 22°C); Sorbus aucuparia [Gaid 2011]
- 0.0009 mM for ferulate (pH 7.5, 22°C); Sorbus aucuparia [Gaid 2011]
- 0.001 mM for caffeate (wild type enzyme, at pH 7.5 and 25°C); Nicotiana tabacum [Li 2015b]
- 0.001 mM for sinapoate; Erythrina crista-galli [Kutsuki 1982]
- 0.0015 mM for 4-coumarate (wild type enzyme, at pH 7.5 and 25°C); Nicotiana tabacum [Li 2015b]
- 0.00166 mM for 4-coumarate (pH 7.5, 30°C); Ocimum tenuiflorum [Rastogi 2013]
- 0.0021 mM for ferulate; Erythrina crista-galli [Kutsuki 1982]
- 0.0022 mM for ferulate (pH 7.5, temperature not specified in the publication, recombinant isozyme Os4Cl2); Oryza sativa [Gui 2011]
- 0.0025 mM for 4-coumarate (pH 7.5, 22°C); Sorbus aucuparia [Gaid 2011]
- 0.0029 mM for 4-coumarate (mutant enzyme T193A, at pH 7.5 and 25°C); Nicotiana tabacum [Li 2015b]
- 0.0029 mM for ferulate (wild type enzyme, at pH 7.5 and 25°C); Nicotiana tabacum [Li 2015b]
- 0.00302 mM for ferulate (pH 7.5, 30°C); Ocimum tenuiflorum [Rastogi 2013]
- 0.0031 mM for 4-coumarate (isozyme 4CL2, at pH 7.8 and 32°C); Ruta graveolens [Endler 2008]
- 0.0032 mM for CoA; Forsythia suspensa [Gross 1974]
- 0.0035 mM for 4-coumarate (pH 7.8, 22°C); Pueraria montana var. lobata [Li 2014]
- 0.0035 mM for ferulate (pH 7.5, temperature not specified in the publication, recombinant isozyme Os4Cl3); Oryza sativa [Gui 2011]
- 0.0036 mM for 4-coumarate (4CL2, pH 7.5, 30°C); Populus tremuloides [Harding 2002]
- 0.0036 mM for 4-coumarate (recombinant F269L/K415T, pH 7.8, 30°C); Solanum lycopersicum [Alberstein 2012]
- 0.0039 mM for 4-coumarate (pH 7.5, temperature not specified in the publication, recombinant isozyme Os4Cl4); Oryza sativa [Gui 2011]
- 0.004 mM for 4-coumarate (recombinant isozyme 4CL1); Physcomitrium patens [Silber 2008]
- 0.004 mM for ATP (wild-type enzyme, pH 7.0, 30°C); Arabidopsis thaliana [Pietrowska-Borek 2003]
- 0.004 mM for CoASH (isoenzyme 2); Glycine max [Knobloch 1975]
- 0.004 mM for ferulate (4CL1); Glycine max [Lindermayr 2003]
- 0.0046 mM for ferulate (pH 7.5, temperature not specified in the publication, recombinant isozyme Os4Cl4); Oryza sativa [Gui 2011]
- 0.0047 mM for ferulate; Salix babylonica [Feutry 1984b]
- 0.0049 mM for 4-coumarate (pH 7.5, temperature not specified in the publication, recombinant isozyme Os4Cl3); Oryza sativa [Gui 2011]
- 0.0049 mM for 4-coumarate (recombinant V186I/V187L, pH 7.8, 30°C); Solanum lycopersicum [Alberstein 2012]
- 0.00494 mM for caffeate (pH 7.5, 30°C); Ocimum tenuiflorum [Rastogi 2013]
- 0.005 mM for caffeate (K457S mutant enzyme); Arabidopsis thaliana [Stuible 2000]
- 0.005 mM for sinapate (4CL1); Glycine max [Lindermayr 2003]
- 0.0051 mM for 4-coumarate (mutant enzyme T336A, at pH 7.5 and 25°C); Nicotiana tabacum [Li 2015b]
- 0.0051 mM for 4-coumarate (recombinant V186G, pH 7.8, 30°C); Solanum lycopersicum [Alberstein 2012]
- 0.0054 mM for ferulate (pH 7.5, 22°C); Sorbus aucuparia [Gaid 2011]
- 0.0055 mM for 4-coumarate (isozyme 4CL1, pH 7.8, 32°C); Ruta graveolens [Endler 2008]
- 0.0058 mM for caffeate (pH 7.5, temperature not specified in the publication, recombinant isozyme Os4Cl4); Oryza sativa [Gui 2011]
- 0.00609 mM for ferulate (recombinant wild-type enzyme, pH 7.8, 30°C); Solanum lycopersicum [Alberstein 2012]
- 0.0062 mM for 4-coumarate; Solanum tuberosum [Rohdes 1975]
- 0.0068 mM for caffeate (pH 7.5, 22°C); Sorbus aucuparia [Gaid 2011]
- 0.0069 mM for 4-coumarate (mutant enzyme Y239F, at pH 7.5 and 25°C); Nicotiana tabacum [Li 2015b]
- 0.0069 mM for ferulate (pH 7.5, temperature not specified in the publication, recombinant isozyme Os4Cl5); Oryza sativa [Gui 2011]
- 0.007 mM for CoASH (isoenzyme 1); Glycine max [Knobloch 1975]
- 0.0073 mM for 4-coumarate (pH 7.5, 22°C); Sorbus aucuparia [Gaid 2011]
- 0.00747 mM for 4-coumarate (recombinant wild-type enzyme, pH 7.8, 30°C); Solanum lycopersicum [Alberstein 2012]
- 0.008 mM for ferulate; Glycine max [Lindermayr 2002]
- 0.0083 mM for ferulate (pH 7.5, temperature not specified in the publication, recombinant isozyme Os4Cl1); Oryza sativa [Gui 2011]
- 0.009 mM for 4-coumarate; Glycine max [Lindermayr 2002]
- 0.009 mM for 4-coumarate (4CL3); Glycine max [Lindermayr 2003]
- 0.009 mM for 4-coumarate (pH 7.5, 22°C); Sorbus aucuparia [Gaid 2011]
- 0.009 mM for ferulate (isoenzyme 1); Glycine max [Knobloch 1975]
- 0.0091 mM for 4-coumarate (pH 7.8, 22°C); Pueraria montana var. lobata [Li 2014]
- 0.0094 mM for cinnamate (pH 7.5, temperature not specified in the publication, recombinant isozyme Os4Cl1); Oryza sativa [Gui 2011]
- 0.01 mM for 4-coumarate; Glycine max [Lindermayr 2002]
- 0.01 mM for 4-coumarate (isoenzyme II); Populus x canadensis [Grand 1983]
- 0.0103 mM for 4-coumarate (pH 7.5, temperature not specified in the publication, recombinant isozyme Os4Cl5); Oryza sativa [Gui 2011]
- 0.0104 mM for 4-coumarate (recombinant F239S, pH 7.8, 30°C); Solanum lycopersicum [Alberstein 2012]
- 0.0106 mM for ferulate (recombinant F269L/K415T, pH 7.8, 30°C); Solanum lycopersicum [Alberstein 2012]
- 0.0109 mM for caffeate (pH 7.5, temperature not specified in the publication, recombinant isozyme Os4Cl3); Oryza sativa [Gui 2011]
- 0.01097 mM for 4-coumarate (isoform 4CL3, pH and temperature not specified in the publication); Pinus taeda [Chen 2014]
- 0.011 mM for caffeate (room temperature); Arabidopsis thaliana [Ehlting 1999]
- 0.011 mM for ferulate (isoenzyme II); Populus x canadensis [Grand 1983]
- 0.011 mM for sinapate; Glycine max [Lindermayr 2002]
- 0.011 mM for sinapoate (isoenzyme 1); Glycine max [Knobloch 1975]
- 0.0119 mM for 4-coumarate (pH 7.5, temperature not specified in the publication, recombinant isozyme Os4Cl1); Oryza sativa [Gui 2011]
- 0.0119 mM for ferulate (recombinant F239S, pH 7.8, 30°C); Solanum lycopersicum [Alberstein 2012]
- 0.012 mM for 5-hydroxyferulate (isoenzyme 1); Glycine max [Knobloch 1975]
- 0.0125 mM for caffeate (pH 7.5, 22°C); Sorbus aucuparia [Gaid 2011]
- 0.01271 mM for 4-coumarate (isoform 4CL2, pH and temperature not specified in the publication); Populus tomentosa [Rao 2015]
- 0.013 mM for 4-coumarate (isoenzyme III); Populus x canadensis [Grand 1983]
- 0.013 mM for ATP (30°C, pH 7.0); Acetobacterium woodii [Hess 2011]
- 0.013 mM for caffeate; Glycine max [Lindermayr 2002]
- 0.013 mM for caffeate (4CL2); Glycine max [Lindermayr 2003]
- 0.0137 mM for ferulate; Solanum tuberosum [Rohdes 1975]
- 0.0139 mM for 4-coumarate (mutant enzyme K197A, at pH 7.5 and 25°C); Nicotiana tabacum [Li 2015b]
- 0.014 mM for caffeate (2-coumarate); Petroselinum crispum [Knobloch 1977]
- 0.014 mM for caffeate (K211S mutant enzyme); Arabidopsis thaliana [Stuible 2000]
- 0.014 mM for caffeate (isoenzyme 2); Glycine max [Knobloch 1975]
- 0.0142 mM for ferulate (recombinant V186G, pH 7.8, 30°C); Solanum lycopersicum [Alberstein 2012]
- 0.0149 mM for caffeate (pH 7.8, 22°C); Pueraria montana var. lobata [Li 2014]
- 0.015 mM for ferulate (isoenzyme III); Populus x canadensis [Grand 1983]
- 0.0157 mM for cinnamate (pH 7.5, temperature not specified in the publication, recombinant isozyme Os4Cl4); Oryza sativa [Gui 2011]
- 0.016 mM for 4-coumarate (recombinant isozyme 4CL2); Physcomitrium patens [Silber 2008]
- 0.0161 mM for caffeate; Solanum tuberosum [Rohdes 1975]
- 0.0168 mM for 4-coumarate (pH 7.5, temperature not specified in the publication, recombinant isozyme Os4Cl2); Oryza sativa [Gui 2011]
- 0.017 mM for 4-coumarate (5-hydroxyferulate); Populus x canadensis [Grand 1983]
- 0.017 mM for 4-coumarate (isoenzyme 2); Glycine max [Knobloch 1975]
- 0.0179 mM for 4-coumarate (recombinant Q274H, pH 7.8, 30°C); Solanum lycopersicum [Alberstein 2012]
- 0.018 mM for caffeate (C403A mutant enzyme); Arabidopsis thaliana [Stuible 2000]
- 0.02 mM for caffeate (room temperature); Arabidopsis thaliana [Ehlting 1999]
- 0.02 mM for ferulate; Forsythia suspensa [Gross 1974]
- 0.02 mM for ferulate (caffeate); Petroselinum crispum [Knobloch 1977]
- 0.02 mM for ferulate (ferulate, , isoenzyme I); Populus x canadensis [Grand 1983]
- 0.021 mM for cinnamate (pH 7.5, 22°C); Sorbus aucuparia [Gaid 2011]
- 0.0217 mM for cinnamate (pH 7.5, temperature not specified in the publication, recombinant isozyme Os4Cl2); Oryza sativa [Gui 2011]
- 0.022 mM for 4-coumarate; Glycine max [Lindermayr 2002]
- 0.022 mM for 4-coumarate (M293P/K320L mutant enzyme); Arabidopsis thaliana [Schneider 2003]
- 0.022 mM for caffeate (wild-type enzyme); Arabidopsis thaliana [Schneider 2003]
- 0.022 mM for sinapoate (isoenzyme I); Populus x canadensis [Grand 1983]
- 0.023 mM for 4-coumarate (room temperature); Arabidopsis thaliana [Ehlting 1999]
- 0.023 mM for cinnamate (pH 7.5, 22°C); Sorbus aucuparia [Gaid 2011]
- 0.024 mM for caffeate (wild type); Arabidopsis thaliana [Stuible 2000]
- 0.024 mM for caffeate (wild type enzyme); Arabidopsis thaliana [Stuible 2001]
- 0.024 mM for caffeate (wild-type enzyme, pH 7.0, 30°C); Arabidopsis thaliana [Pietrowska-Borek 2003]
- 0.025 mM for 4-coumarate (4CL1, pH 7.8, room temperature); Arabidopsis thaliana [Ehlting 2001]
- 0.025 mM for caffeate (30°C, pH 7.0); Acetobacterium woodii [Hess 2011]
- 0.025 mM for caffeate (recombinant isozyme 4CL1); Physcomitrium patens [Silber 2008]
- 0.02576 mM for trans-cinnamate (pH 7.5, 30°C); Ocimum tenuiflorum [Rastogi 2013]
- 0.026 mM for isoferulate; Petroselinum crispum [Knobloch 1977]
- 0.0261 mM for caffeate (pH 7.5, temperature not specified in the publication, recombinant isozyme Os4Cl5); Oryza sativa [Gui 2011]
- 0.02611 mM for 4-coumarate (isoform 4CL4, pH and temperature not specified in the publication); Populus tomentosa [Rao 2015]
- 0.02631 mM for caffeate (isoform 4CL3, pH and temperature not specified in the publication); Populus tomentosa [Rao 2015]
- 0.02643 mM for caffeate (isoform 4CL5, pH and temperature not specified in the publication); Populus tomentosa [Rao 2015]
- 0.02699 mM for ferulate (isoform 4CL4, pH and temperature not specified in the publication); Populus tomentosa [Rao 2015]
- 0.027 mM for 4-coumarate (M293P/K320L mutant enzyme, pH 7.0, 30°C); Arabidopsis thaliana [Pietrowska-Borek 2003]
- 0.0272 mM for 4-coumarate (isoform 4CL5, pH and temperature not specified in the publication); Populus tomentosa [Rao 2015]
- 0.0276 mM for caffeate (pH 7.5, temperature not specified in the publication, recombinant isozyme Os4Cl2); Oryza sativa [Gui 2011]
- 0.028 mM for 3-coumarate; Petroselinum crispum [Knobloch 1977]
- 0.028 mM for caffeate (E401Q mutant enzyme); Arabidopsis thaliana [Stuible 2000]
- 0.0282 mM for cinnamate (pH 7.5, temperature not specified in the publication, recombinant isozyme Os4Cl3); Oryza sativa [Gui 2011]
- 0.029 mM for 4-coumarate (recombinant isozyme 4CL3); Physcomitrium patens [Silber 2008]
- 0.029 mM for ATP (K457S mutant enzyme); Arabidopsis thaliana [Stuible 2000]
- 0.0293 mM for caffeate (pH 7.5, temperature not specified in the publication, recombinant isozyme Os4Cl1); Oryza sativa [Gui 2011]
- 0.0296 mM for caffeate (isoform 4CL1, pH and temperature not specified in the publication); Pinus taeda [Chen 2014]
- 0.03 mM for 3-coumarate (isoenzyme 2); Glycine max [Knobloch 1975]
- 0.03 mM for ferulate (M293P/K320L mutant enzyme); Arabidopsis thaliana [Schneider 2003]
- 0.0302 mM for 4-coumarate (isoform 4CL1, pH and temperature not specified in the publication); Pinus taeda [Chen 2014]
- 0.031 mM for 4-coumarate; Salix babylonica [Feutry 1984b]
- 0.032 mM for 4-coumarate (ATP); Salix babylonica [Feutry 1984b]
- 0.032 mM for 4-coumarate (isoenzyme 1); Glycine max [Knobloch 1975]
- 0.033 mM for caffeate; Glycine max [Lindermayr 2002]
- 0.033 mM for cinnamate (pH 7.5, 22°C); Sorbus aucuparia [Gaid 2011]
- 0.033 mM for ferulate; Petroselinum crispum [Knobloch 1977]
- 0.034 mM for caffeate; Glycine max [Lindermayr 2002]
- 0.035 mM for caffeate (4CL1, pH 7.5, 30°C); Populus tremuloides [Harding 2002]
- 0.03516 mM for ferulate (isoform 4CL5, pH and temperature not specified in the publication); Populus tomentosa [Rao 2015]
- 0.0353 mM for ferulate (recombinant Q274H, pH 7.8, 30°C); Solanum lycopersicum [Alberstein 2012]
- 0.036 mM for ATP; Forsythia suspensa [Gross 1974]
- 0.037 mM for caffeate (isozyme 4CL2, at pH 7.8 and 32°C); Ruta graveolens [Endler 2008]
- 0.037 mM for cinnamate (isozyme 4CL2, at pH 7.8 and 32°C); Ruta graveolens [Endler 2008]
- 0.038 mM for 4-coumarate (room temperature); Arabidopsis thaliana [Ehlting 1999]
- 0.04 mM for caffeate (isoenzyme 1); Glycine max [Knobloch 1975]
- 0.041 mM for caffeate (M293P/K320L mutant enzyme); Arabidopsis thaliana [Schneider 2003]
- 0.042 mM for 4-coumarate; Glycine max [Lindermayr 2002]
- 0.042 mM for 4-coumarate (4CL2); Glycine max [Lindermayr 2003]
- 0.042 mM for 4-coumarate (isoenzyme I); Populus x canadensis [Grand 1983]
- 0.042 mM for caffeate (4CL2, pH 7.5, 30°C); Populus tremuloides [Harding 2002]
- 0.04217 mM for ferulate (isoform 4CL1, pH and temperature not specified in the publication); Populus tomentosa [Rao 2015]
- 0.0423 mM for caffeate (isoform 4CL3, pH and temperature not specified in the publication); Pinus taeda [Chen 2014]
- 0.04414 mM for caffeate (isoform 4CL4, pH and temperature not specified in the publication); Populus tomentosa [Rao 2015]
- 0.045 mM for caffeate (recombinant isozyme 4CL2); Physcomitrium patens [Silber 2008]
- 0.046 mM for ferulate; Salix babylonica [Feutry 1984b]

References:
[Meng 1997] Meng, H.; Campbell, W.H. Facile enzymic synthesis of caffeoyl CoA (1997), Phytochemistry, 44, 605-608.
[Lee 1996] Lee, D.; Douglas, C.J. Two divergent members of a tobacco 4-coumarate:coenzyme A ligase (4CL) gene family. cDNA structure, gene inheritance and expression, and properties of recombinant proteins (1996), Plant Physiol., 112, 193-205.
[Liu 1995] Liu, Q.; Bonness, M.S.; Liu, M.; Seradge, E.; Dixon, R.A.; Mabry, T.J. Enzymes of B-ring-deoxy flavonoid biosynthesis in elicited cell cultures of "old man" cactus (Cephalocereus senilis) (1995), Arch. Biochem. Biophys., 321, 397-404.
[Voo 1995] Voo, K.S.; Whetten, R.W.; O'Malley, D.M.; Sederoff, R.R. 4-Coumarate:coenzyme A ligase from loblolly pine xylem. Isolation characterization, and complementary DNA cloning (1995), Plant Physiol., 108, 85-97.
[Lindl 1973] Lindl, T.; Kreuzaler, F.; Hahlbrock, K. Synthesis of p-coumaryl coenzyme A with a partially purified p-coumarate:CoA ligase from cell suspension cultures of soybean (Glycine max) (1973), Biochim. Biophys. Acta, 302, 457-464.
[Gross 1974] Gross, G.G.; Zenk, M.H. Isolation and properties of hydroxycinnamate:CoA ligase from lignifying tissues of Forsythia (1974), Eur. J. Biochem., 42, 453-459.
[Knobloch 1975] Knobloch, K.H.; Hahlbrock, K. Isoenzymes of p-coumarate:CoA ligase from cell suspension cultures of Glycine max (1975), Eur. J. Biochem., 52, 311-320.
[Rohdes 1975] Rohdes, M.J.C.; Wooltorton, L.S.C. The p-coumaryl CoA ligase of potato tubers (1975), Phytochemistry, 14, 2161-2164.
[Knobloch 1977] Knobloch, K.H.; Hahlbrock, K. 4-Coumarate:CoA ligase from cell suspension cultures of Petroselinum hortense Hoffm. (1977), Arch. Biochem. Biophys., 184, 237-248.
[Wallis 1977] Wallis, P.J.; Rhodes, M.J.C. Multiple forms of hydroxycinnamate:CoA ligase in etiolated pea seedlings (1977), Phytochemistry, 16, 1891-1894.
[Lhderitz 1982] Lhderitz, T.; Schatz, G.; Grisebach, H. Enzymic synthesis of lignin precursors. Purification and properties of 4-coumarate:CoA ligase from cambial sap of spruce (Picia abies L.) (1982), Eur. J. Biochem., 123, 583-586.
[Grand 1983] Grand, C.; Boudet, A.; Boudet, A.M. Isoenzymes of hydroxycinnamate:CoA ligase from poplar stems. Properties and tissue distribution (1983), Planta, 158, 225-229.
[Kutsuki 1982] Kutsuki, H.; Shimada, M.; Higuchi, T. Distribution and roles of p-hydroxycinnamate:CoA ligase in lignin biosynthesis (1982), Phytochemistry, 21, 267-271.
[Maule 1983] Maule, A.J.; Ride, J.P. Cinnamate 4-hydroxylase and hydroxacinnamate:CoA ligase in wheat leaves infected with Botrytis cinerea (1983), Phytochemistry, 22, 1113-1116.
[Feutry 1984b] Feutry, A.; Letouze, R. Properties of hydroxycinnamate:CoA ligase from stems of Salix babylonica cultured in vitro (1984), Phytochemistry, 23, 1557-1559.
[Gross 1973] Gross, G.G.; Stöckigt, J.; Mansell, R.L.; Zenk, M.H. Three novel enzymes involved in the reduction of ferulic acid to coniferyl alcohol in higher plants: ferulate:CoA Ligase, feruloyl-CoA reductase and coniferyl alcohol oxidoreductase (1973), FEBS Lett., 31, 283-286.
[Lindermayr 2002] Lindermayr, C.; Mollers, B.; Fliegmann, J.; Uhlmann, A.; Lottspeich, F.; Meimberg, H.; Ebel, J. Divergent members of a soybean (Glycine max L.) 4-coumarate:coenzyme A ligase gene family (2002), Eur. J. Biochem., 269, 1304-1315.
[Stuible 2000] Stuible, H.; Buttner, D.; Ehlting, J.; Hahlbrock, K.; Kombrink, E. Mutational analysis of 4-coumarate:CoA ligase identifies functionally important amino acids and verifies its close relationship to other adenylate-forming enzymes (2000), FEBS Lett., 467, 117-122.
[Stuible 2001] Stuible, H.P.; Kombrink, E. Identification of the substrate specificity-conferring amino acid residues of 4-coumarate:coenzyme A ligase allows the rational design of mutant enzymes with new catalytic properties (2001), J. Biol. Chem., 276, 26893-26897.
[Lindermayr 2003] Lindermayr, C.; Fliegmann, J.; Ebel, J. Deletion of a single amino acid residue from different 4-coumarate:CoA ligases from soybean results in the generation of new substrate specificities (2003), J. Biol. Chem., 278, 2781-2786.
[Ehlting 1999] Ehlting, J.; Buttner, D.; Wang, Q.; Douglas, C.J.; Somssich, I.E.; Kombrink, E. Three 4-coumarate:coenzyme A ligases in Arabidopsis thaliana represent two evolutionarily divergent classes in angiosperms (1999), Plant J., 19, 9-20.
[Ehlting 2001] Ehlting, J.; Shin, J.J.; Douglas, C.J. Identification of 4-coumarate:coenzyme A ligase (4CL) substrate recognition domains (2001), Plant J., 27, 455-465.
[Harding 2002] Harding, S.A.; Leshkevich, J.; Chiang, V.L.; Tsai, C.J. Differential substrate inhibition couples kinetically distinct 4-coumarate: coenzyme A ligases with spatially distinct metabolic roles in quaking aspen (2002), Plant Physiol., 128, 428-438.
[Pietrowska-Borek 2003] Pietrowska-Borek, M.; Stuible, H.P.; Kombrink, E.; Guranowski, A. 4-Coumarate:coenzyme A ligase has the catalytic capacity to synthesize and reuse various (di)adenosine polyphosphates (2003), Plant Physiol., 131, 1401-1410.
[Schneider 2003] Schneider, K.; Hovel, K.; Witzel, K.; Hamberger, B.; Schomburg, D.; Kombrink, E.; Stuible, H.P. The substrate specificity-determining amino acid code of 4-coumarate:CoA ligase (2003), Proc. Natl. Acad. Sci. USA, 100, 8601-8606.
[Hamada 2004] Hamada, K.; Nishida, T.; Yamauchi, K.; Fukushima, K.; Kondo, R.; Tsutsumi, Y. 4-Coumarate:coenzyme A ligase in black locust (Robinia pseudoacacia) catalyses the conversion of sinapate to sinapoyl-CoA (2004), J. Plant Res., 117, 303-310.
[Lee 2007] Lee, Y.; Jeon, Y.; Lee, J.S.; Kim, B.; Lee, C.H.; Ahn, J. Enzymatic synthesis of phenolic CoAs using 4-coumarate:coenzyme A ligase (4CL) from rice (2007), Bull. Korean Chem. Soc., 28, 365-366.
[Chen 2006] Chen, J.Y.; Wen, P.F.; Kong, W.F.; Pan, Q.H.; Wan, S.B.; Huang, W.D. Changes and subcellular localizations of the enzymes involved in phenylpropanoid metabolism during grape berry development (2006), J. Plant Physiol., 163, 115-127.
[Chemler 2007] Chemler, J.A.; Yan, Y.; Leonard, E.; Koffas, M.A. Combinatorial mutasynthesis of flavonoid analogues from acrylic acids in microorganisms (2007), Org. Lett., 9, 1855-1858.
[Yun 2006] Yun, M.S.; Chen, W.; Deng, F.; Kiyokawa, T.; Mametsuka, K.; Yogo, Y. An in vitro screening assay to discover novel inhibitors of 4-coumarate:CoA ligase (2006), Pest Manag. Sci., 62, 1065-1071.
[Yun 2007] Yun, M.S.; Chen, W.; Deng, F.; Yogo, Y. Propanil and swep inhibit 4-coumarate:CoA ligase activity in vitro (2007), Pest Manag. Sci., 63, 815-820.
[Soltani 2006b] Soltani, B.M.; Ehlting, J.; Hamberger, B.; Douglas, C.J. Multiple cis-regulatory elements regulate distinct and complex patterns of developmental and wound-induced expression of Arabidopsis thaliana 4CL gene family members (2006), Planta, 224, 1239-1240.
[Chakraborty 2008] Chakraborty, M.; Karun, A.; Mitra, A. Accumulation of phenylpropanoid derivatives in chitosan-induced cell suspension culture of Cocos nucifera (2008), J. Plant Physiol., 166, 63-71.
[Khatab 2008] Khatab, I.A.; Ishiyama, H.; Inomata, N.; Wang, X.; Szmidt, A.E. Phylogeography of Eurasian Larix species inferred from nucleotide variation in two nuclear genes (2008), Genes Genet. Syst., 83, 55-66.
[Kienow 2008] Kienow, L.; Schneider, K.; Bartsch, M.; Stuible, H.P.; Weng, H.; Miersch, O.; Wasternack, C.; Kombrink, E. Jasmonates meet fatty acids: functional analysis of a new acyl-coenzyme A synthetase family from Arabidopsis thaliana (2008), J. Exp. Bot., 59, 403-419.
[Katsuyama 2008] Katsuyama, Y.; Matsuzawa, M.; Funa, N.; Horinouchi, S. Production of curcuminoids by Escherichia coli carrying an artificial biosynthesis pathway (2008), Microbiology, 154, 2620-2628.
[Silber 2008] Silber, M.V.; Meimberg, H.; Ebel, J. Identification of a 4-coumarate:CoA ligase gene family in the moss, Physcomitrella patens (2008), Phytochemistry, 69, 2449-2456.
[Zhang 2008] Zhang, J.; Turley, R.B.; Stewart, J.M. Comparative analysis of gene expression between CMS-D8 restored plants and normal non-restoring fertile plants in cotton by differential display (2008), Plant Cell Rep., 27, 553-561.
[Endler 2008] Endler, A.; Martens, S.; Wellmann, F.; Matern, U. Unusually divergent 4-coumarate:CoA-ligases from Ruta graveolens L (2008), Plant Mol. Biol., 67, 335-346.
[Wagner 2009] Wagner, A.; Donaldson, L.; Kim, H.; Phillips, L.; Flint, H.; Steward, D.; Torr, K.; Koch, G.; Schmitt, U.; Ralph, J. Lignin manipulations in the coniferous gymnosperm Pinus radiata (2009), Plant Physiol., 149, 370-383.
[Shan 2008] Shan, L.L.; Li, X.; Wang, P.; Cai, C.; Zhang, B.; Sun, C.D.; Zhang, W.S.; Xu, C.J.; Ferguson, I.; Chen, K.S. Characterization of cDNAs associated with lignification and their expression profiles in loquat fruit with different lignin accumulation (2008), Planta, 227, 1243-1254.
[Cao 2010] Cao, S.; Hu, Z.; Zheng, Y.; Lu, B. Effect of BTH on anthocyanin content and activities of related enzymes in Strawberry after harvest (2010), J. Agric. Food Chem., 58, 5801-5805.
[Sun 2013] Sun, H.; Li, Y.; Feng, S.; Zou, W.; Guo, K.; Fan, C.; Si, S.; Peng, L. Analysis of five rice 4-coumarate:coenzyme A ligase enzyme activity and stress response for potential roles in lignin and flavonoid biosynthesis in rice (2013), Biochem. Biophys. Res. Commun., 430, 1151-1156.
[Li 2014] Li, Z.; Li, C.; Li, J.; Zhang, Y. Molecular cloning and functional characterization of two divergent 4-coumarate: coenzyme a ligases from Kudzu (Pueraria lobata) (2014), Biol. Pharm. Bull., 37, 113-122.
[Yuan 2014] Yuan, Y.; Yu, S.; Yu, J.; Zhan, Z.; Li, M.; Liu, G.; Wang, X.; Huang, L. Predicting the function of 4-coumarate:CoA Ligase (LJ4CL1) in Lonicera japonica (2014), Int. J. Mol. Sci., 15, 2386-2399.
[Gaid 2011] Gaid, M.M.; Scharnhop, H.; Ramadan, H.; Beuerle, T.; Beerhues, L. 4-Coumarate:CoA ligase family members from elicitor-treated Sorbus aucuparia cell cultures (2011), J. Plant Physiol., 168, 944-951.
[Rastogi 2013] Rastogi, S.; Kumar, R.; Chanotiya, C.S.; Shanker, K.; Gupta, M.M.; Nagegowda, D.A.; Shasany, A.K. 4-coumarate: CoA ligase partitions metabolites for eugenol biosynthesis (2013), Plant Cell Physiol., 54, 1238-1252.
[Alberstein 2012] Alberstein, M.; Eisenstein, M.; Abeliovich, H. Removing allosteric feedback inhibition of tomato 4-coumarate:CoA ligase by directed evolution (2012), Plant J., 69, 57-69.
[Chowdhury 2013] Chowdhury, M.; Choi, B.; Cho, B.; Kim, J.; Park, S.; Natarajan, S.; Lim, H.; Bae, H. Regulation of 4CL, encoding 4-coumarate: coenzyme a ligase, expression in kenaf under diverse stress conditions (2013), Plant OMICS, 6, 254-262.
[Gui 2011] Gui, J.; Shen, J.; Li, L. Functional characterization of evolutionarily divergent 4-coumarate:coenzyme a ligases in rice (2011), Plant Physiol., 157, 574-586.
[Hess 2011] Hess, V.; Vitt, S.; Müller, V. A caffeyl-coenzyme A synthetase initiates caffeate activation prior to caffeate reduction in the acetogenic bacterium Acetobacterium woodii (2011), J. Bacteriol., 193, 971-978.
[Wen 2015] Wen, S.; Wang, Y.; Luo, J.; Xia, Q.; Fan, Q.; Li, S.; Wang, Z. Cloning and tissue expression of 4-coumarate coenzyme A ligase gene in Angelica sinensis (2015), China J. Chin. Mater. Med., 40, 4824-4829 .
[Liu 2017] Liu, T.; Yao, R.; Zhao, Y.; Xu, S.; Huang, C.; Luo, J.; Kong, L. Cloning, functional characterization and site-directed mutagenesis of 4-coumarate coenzyme A ligase (4CL) involved in coumarin biosynthesis in Peucedanum praeruptorum Dunn (2017), Front. Plant Sci., 8, 4-4 .
[Kovalitskaya 2016] Kovalitskaya, Y.; Dayanova, L.; Azarova, A.; Shestibratov, K. RNA interference-mediated down-regulation of 4-coumarate coenzyme A ligase in Populus tremula alters lignification and plant growth (2016), Int. J. Environ. Sci. Educ., 11, 12259-12271 .
[Guo 2017] Guo, H.; Yang, Y.; Xue, F.; Zhang, H.; Huang, T.; Liu, W.; Liu, H.; Zhang, F.; Yang, M.; Liu, C.; Lu, H.; Zhang, Y.; Ma, L. Effect of flexible linker length on the activity of fusion protein 4-coumaroyl-CoA ligase-stilbene synthase (2017), Mol. Biosyst., 13, 598-606 .
[Kim 2014] Kim, Y.S.; Kim, Y.B.; Kim, Y.; Lee, M.Y.; Park, S.U. Overexpression of cinnamate 4-hydroxylase and 4-coumaroyl CoA ligase prompted flavone accumulation in Scutellaria baicalensis hairy roots (2014), Nat. Prod. Commun., 9, 803-807 .
[Gao 2015] Gao, S.; Yu, H.N.; Xu, R.X.; Cheng, A.X.; Lou, H.X. Cloning and functional characterization of a 4-coumarate CoA ligase from liverwort Plagiochasma appendiculatum (2015), Phytochemistry, 111, 48-58 .
[Chen 2014] Chen, H.Y.; Babst, B.A.; Nyamdari, B.; Hu, H.; Sykes, R.; Davis, M.F.; Harding, S.A.; Tsai, C.J. Ectopic expression of a loblolly pine class II 4-coumarate CoA ligase alters soluble phenylpropanoid metabolism but not lignin biosynthesis in Populus (2014), Plant Cell Physiol., 55, 1669-1678 .
[Rao 2015] Rao, G.; Pan, X.; Xu, F.; Zhang, Y.; Cao, S.; Jiang, X.; Lu, H. Divergent and overlapping function of five 4-coumarate/coenzyme A ligases from Populus tomentosa (2015), Plant Mol. Biol. Rep., 33, 841-854 .
[Li 2015a] Li, Y.; Kim, J.I.; Pysh, L.; Chapple, C. Four isoforms of Arabidopsis 4-coumarate CoA ligase have overlapping yet distinct roles in phenylpropanoid metabolism (2015), Plant Physiol., 169, 2409-2421 .
[Li 2015b] Li, Z.; Nair, S.K. Structural basis for specificity and flexibility in a plant 4-coumarate CoA ligase (2015), Structure, 23, 2032-2042 .
[Zang 2019] Zang, Y.; Zha, J.; Wu, X.; Zheng, Z.; Ouyang, J.; Koffas, M.A.G. In vitro naringenin biosynthesis from p-coumaric acid using recombinant enzymes (2019), J. Agric. Food Chem., 67, 13430-13436.